Deacetyl MM 17880 (cpd31373) in ModelSEED biochemistry

formula C11H15N2O7S2, charge -1, mass 352.0399; SMILES C[C@H](OS(=O)(=O)[O-])[C@@H]1C(=O)N2C(C(=O)[O-])=C(SCC[NH3+])C[C@H]12; InChIKey DQNRXGXUXNFASL-BBVRLYRLSA-M

Synonyms: NA 26975

KEGG C20816

Formed in:
- H2O + OA-6129 C <=> PAN + Deacetyl MM 17880 (rxn40482)
Consumed in:
- Acetyl-CoA + Deacetyl MM 17880 <=> CoA + H+ + Epithienamycin F (rxn40477)